L-glutamate degradation X

Organisms with evidence: Homo sapiens, Solanum lycopersicum, Thermotoga maritima
Source: MetaCyc

Identifier: PWY-5766
Pathway class: L-glutamate Degradation
Linked pathways: L-glutamate -> L-glutamine Degradation -> L-arginine Degradation -> L-histidine Degradation -> L-proline Degradation
Expected taxonomic range: Metazoa; Archaea; Bacteria

Reaction steps:
1. NAD(P)+ + H2O + L-glutamate <=> NAD(P)H + 2-oxoglutarate + ammonium + H+ (EC 1.4.1.3; GLUTAMATE-DEHYDROGENASE-NADP+-RXN)
   enzyme: glutamate dehydrogenase [Homo sapiens], encoded by GLUD2 (P49448); located in mitochondrion
   enzyme: glutamate dehydrogenase [Homo sapiens], encoded by GLUD1 (P00367); inhibited by GTP; located in mitochondrion
   enzyme: glutamate dehydrogenase [Solanum lycopersicum], encoded by GDH1 (P93541)
   enzyme: glutamate dehydrogenase [Thermotoga maritima], encoded by gdh

Genes (4): GLUD2, GLUD1, GDH1, gdh
